Organism: Geobacillus thermodenitrificans (strain NG80-2)

Member: 2-succinyl-5-enolpyruvyl-6-hydroxy-3-cyclohexene-1-carboxylate synthase, gene menD (GTNG_2773), UniProt A4IS14, EC 2.2.1.9
  isochorismate + 2-oxoglutarate + H(+) = 5-enolpyruvoyl-6-hydroxy-2-succinyl-cyclohex-3-ene-1-carboxylate + CO2 [RHEA:25593]
  Cofactors: Mg(2+), Mn(2+), thiamine diphosphate
  Function: Catalyzes the thiamine diphosphate-dependent decarboxylation of 2-oxoglutarate and the subsequent addition of the resulting succinic semialdehyde-thiamine pyrophosphate anion to isochorismate to yield 2-succinyl-5-enolpyruvyl-6-hydroxy-3-cyclohexene-1-carboxylate (SEPHCHC).
  Evidence for the pathway: by sequence model

Pathway: menaquinone biosynthesis (quinol/quinone metabolism) in Geobacillus thermodenitrificans (strain NG80-2).
